Reaction: (1S,5S)-alpha-pinene + O2 = pinocarveol + H2O
Not balanced or not checked.

The same reaction in each source database:
- ModelSEED: O2 + 2 H+ + alpha-Pinene = H2O + Pinocarveol

Names: cytochrome P450, putative; R_R06404_c; alpha-Pinene monooxygenase
EC numbers: 1.14.-.-
Source identifiers: ModelSEED rxn04267
MetaNetX MNXR134633
